RCCD1: pathway-derived functional interactions
Reactome functional interaction network. Organism: Homo sapiens.

RCCD1 is acted on by [catalysis] KDM8.